Regulon: HcpR regulon
Species: Clostridium difficile 630
Database: RegPrecise 3
Biological process: Nitrosative stress response
Effector: Nitric oxide
Regulator family: CRP
Regulator locus tag: CD2170
Regulog: HcpR - Clostridia-2
Regulator type: Transcription factor
Regulation mode: activator
Size: 3 genes in 2 operons
Method: comparative genomics reconstruction; positions are relative to the first gene's start codon

Regulated operons:
Operon frdX-hcp
  Site: GGGGATATAAAAATCCTA at -113 (score 6.1)
  frdX (CD2169): 4Fe-4S ferredoxin iron-sulfur binding domain protein
  hcp (CD2168): Hydroxylamine reductase (EC 1.7.-.-)
Operon hcpR
  Site: TAGGATTTTTATATCCCC at -45 (score 6.1)
  hcpR (CD2170): Nitric oxide-resposive transcriptional regulator HcpR, Crp family
